Organism: Homo sapiens

Regulation collected from pathway and interaction resources:
- E2F4 (Transcription factor E2F4) regulates transcription of [this gene product] [HTRIdb; PMID 17531812]
- Binding partners, no direction known: EHD1 [HINT, HPRD, HuRI, IntAct, Lit-BM-17; PMID 12121420, 16251358, 26226295, 33961781, 32296183]; MICALL1 [HINT, IntAct; PMID 19864458, 27189942, 33961781]; RBSN [HINT, IntAct, KEGG, Lit-BM-17, Wang; PMID 15020713, 16251358, 33961781]

Intercellular roles and location: intracellular, plasma membrane

Target: EHD3
Identifier: Q9NZN3
Protein name: EH domain-containing protein 3